A KEGG ortholog group

Reactions catalysed:
  beta-D-Ribopyranose <=> beta-D-Ribofuranose (R08247)

Pathways:
  ABC transporters (map02010)

Functional classification:
  Enzymes > 5. Isomerases > 5.4  Intramolecular transferases > 5.4.99  Transferring other groups > 5.4.99.62  this ortholog

The ortholog described above: D-ribose pyranase
KEGG ortholog K06726
Symbol: rbsD
EC: 5.4.99.62

Genes in model organisms:
  Escherichia coli K-12 MG1655: rbsD
  Bacillus subtilis subsp. subtilis 168: rbsD

Cross-references:
  COG: COG1869

References:
  Ryu KS et al. NMR application probes a novel and ubiquitous family of enzymes that alter monosaccharide configuration. J Biol Chem 279:25544-8 (2004) doi:10.1074/jbc.M402016200
